Curated chemical-gene interactions, Comparative Toxicogenomics Database
Organism: Drosophila melanogaster

Interactions in context:
- PTP61F protein affects the susceptibility to the compound (PMID 28359145)
- PTPN1 protein affects the reaction [PTP61F protein affects the susceptibility to the compound] (PMID 28359145)

Compound: benzyloxycarbonylleucyl-leucyl-leucine aldehyde (MeSH C072553)
